Pathway figure: Activation of cutaneous and/or circulating T cells by fungal antigens could induce a Th2-dominant response leading to elaboration of IL-4, IL-13 and IL-5
Paper: Dermatology for the practicing allergist: Tinea pedis and its complications. Muhannad Al Hasan, et al. Clin Mol Allergy. 2004;2:5-5. PMC419368, F4
Candidate Homo sapiens genes, from OCR of the figure and alias matching: IL4, IL5, IL13

Caption: Activation of cutaneous and/or circulating T cells by fungal antigens could induce a Th2-dominant response leading to elaboration of IL-4, IL-13 and IL-5. The first 2 cytokines can lead to two pivotal effects: Synthesis of IgE by B cells and endothelial activation leading to eosinophil recruitment by a vascular cell adhesion molecule (VCAM)-very late activating antigen 4 (VLA-4) adhesion molecule pathway. Both IgE and eosinophils play a prominent role in atopic disease. IgE in the presence of antigen can cross-link mast cells leading to further cytokine, chemokine and mediator production. The other cytokine, IL-5, enhances eosinophil production from the bone marrow, eosinophil activation, survival, recruitment and degranulation. These processes can result in expression of atopic disease, from rhinitis and asthma to atopic dermatitis.
